UDP-N-acetyl-D-galactosaminuronic acid
KEGG compound C13952
Also called: UDP-N-acetyl-alpha-D-galactosaminouronate

## Properties
- Formula: C17H25N3O18P2
- Exact mass: 621.0608
- Mol weight: 621.34

## Reactions
- UDP-N-acetyl-D-galactosamine + 2 NAD+ + H2O <=> UDP-N-acetyl-D-galactosaminuronic acid + 2 NADH + 2 H+ (R06894, EC 1.1.1.-)
- UDP-N-acetyl-2-amino-2-deoxy-D-glucuronate <=> UDP-N-acetyl-D-galactosaminuronic acid (R08706, EC 5.1.3.45, 5.1.3.-)
- UDP-N-acetyl-D-galactosaminuronic acid + ATP + L-Glutamine + H2O <=> UDP-2-acetamido-2-deoxy-alpha-D-galacturonamide + AMP + L-Glutamate + Diphosphate (R12590, EC 6.3.5.-)
- UDP-N-acetyl-D-galactosaminuronic acid <=> UDP-2-acetamido-2-deoxy-L-altruronic acid (R13088)

## Pathways
- O-Antigen nucleotide sugar biosynthesis (map00541)
- Metabolic pathways (map01100)
- Biosynthesis of nucleotide sugars (map01250)

## Modules
- UDP-GalNAcA biosynthesis, UDP-GlcNAc => UDP-GalNAcA (M01036)

## Classification
- Nucleotide sugars [br08020.html] > Monosaccharides vs nucleotides

## Cross-references
- PubChem: 854195
- ChEBI: 35041
- J-GLOBAL: J2.787.816D
